Urea Cycle in Escherichia coli O157:H7 str. TW14359
Subsystem of iECSP_1301, a genome-scale metabolic model of Escherichia coli O157:H7 str. TW14359. It holds 1 reaction and 3 genes.

- H2O + 2 H+ + Urea → CO2 + 2 Ammonium in the cytosol. Urease (EC 3.5.1.5), encoded by ureB [ECSP_1250] and ureC [ECSP_1251] and ureA [ECSP_1249]. Rhea 20557, 20560; KEGG R00131; MetaNetX MNXR105153.

Genes: ureB, ureC, ureA